3-dehydroquinate dehydratase (type II) (EC 4.2.1.10): catalytic mechanism

3-Dehydroquinate dehydratase catalyses the dehydration of 3-dehydroquinate to 3-dehydroshikimate. This reaction is part of both the biosynthetic shikimate pathway for organic compound synthesis and the catabolic quinate pathway using quinate as an energy and carbon source. These pathways are both absent in animals. Type I and type II dehydroquinases exist, with completely different mechanisms and sequences, and this enzyme in question is part of the latter class. The existence of two types allows the targeting of drugs for type II to be developed.
Reference protein: 3-dehydroquinate dehydratase, aroQ (P15474) of Streptomyces coelicolor (strain ATCC BAA-471 / A3(2) / M145)
Reaction: 3-dehydroquinate (CHEBI:32364) => water (CHEBI:15377) + 3-dehydroshikimate (CHEBI:16630)

Catalytic residues:
- Ala83 (Ala82 in PDB 1gu1 chain A, CATH 3.40.50.9100), main-N: activator, hydrogen bond donor, steric role
- Glu105 (Glu104 in PDB 1gu1 chain A, CATH 3.40.50.9100): hydrogen bond acceptor, hydrogen bond donor, proton acceptor, proton donor
- Pro16 (Pro15 in PDB 1gu1 chain A, CATH 3.40.50.9100), main-C: activator, hydrogen bond acceptor, steric role
- Asn17 (Asn16 in PDB 1gu1 chain A, CATH 3.40.50.9100): hydrogen bond acceptor, hydrogen bond donor, proton acceptor, proton donor
- Arg24 (Arg23 in PDB 1gu1 chain A, CATH 3.40.50.9100): activator, attractive charge-charge interaction, electrostatic stabiliser, polar interaction
- Tyr29 (Tyr28 in PDB 1gu1 chain A, CATH 3.40.50.9100): hydrogen bond acceptor, hydrogen bond donor, proton acceptor, proton donor
- His107 (His106 in PDB 1gu1 chain A, CATH 3.40.50.9100): hydrogen bond acceptor, hydrogen bond donor, proton acceptor, proton donor, proton relay
- Asn80 (Asn79 in PDB 1gu1 chain A, CATH 3.40.50.9100): hydrogen bond acceptor, steric role
- Arg114 (Arg113 in PDB 1gu1 chain A, CATH 3.40.50.9100): activator, attractive charge-charge interaction, electrostatic stabiliser, polar interaction

Mechanism proposal 1 (rating 3 of 3): 3-Dehydroquinate dehydratase catalyses a trans-dehydration via an enolate intermediate. Tyr 28 acts as a general base catalyst in abstracting a proton from C2, and is assisted by having its pKa lowered by Arg 23 and Arg 113. A water molecule activated by Asn 16 is deprotonated, and protonated by Asn 16 acting as a general acid catalyst. A water molecule is then activated by Asn 16 acting as a general base catalyst to deprotonate C1 and cause loss of a water molecule from the C3 hydroxyl position by His 106 acting as a general acid catalyst. It is activated by Glu 104 through a hydrogen bonding arrangement. Release of the product follows.
Step 1. Tyr28 deprotonates the substrate, forming a double bond and causing the ketone group to reduce and deprotonate water, which in turn deprotonates Asn16.
Step 2. Asn16 deprotonates water, which deprotonates the C1-hydroxy, causing a double bond rearrangement that eliminates water with deprotonation of His106, which in turn deprotonates Glu104.
Step 3. Glu104 deprotonates His106, which deprotonates water, which in turn deprotonates Tyr28 in an inferred step.
Chemical components: intermediate terminated, inferred reaction step, bimolecular elimination, overall product formed, native state of enzyme regenerated, proton relay, intermediate collapse, assisted keto-enol tautomerisation, dehydration, overall reactant used, intermediate formation, proton transfer
References: The two types of 3-dehydroquinase have distinct structures but catalyze the same overall reaction. (PMID:10360352); The Structure and Mechanism of the Type II Dehydroquinase from Streptomyces coelicolor (PMID:11937054); Rational design of new bifunctional inhibitors of type II dehydroquinase (PMID:16106291); Design, Synthesis, and Structural Studies on Potent Biaryl Inhibitors of Type II Dehydroquinases (PMID:17487901); Crystal Structures ofHelicobacterpyloriType II Dehydroquinase Inhibitor Complexes: New Directions for Inhibitor Design (PMID:16480265); (1R,4S,5R)-3-Fluoro-1,4,5-trihydroxy-2-cyclohexene-1-carboxylic acid: the fluoro analogue of the enolate intermediate in the reaction catalyzed by type II dehydroquinases (PMID:15162210); Structural study of the type II 3-dehydroquinate dehydratase fromActinobacillus pleuropneumoniae (PMID:14993670); Crystal structure of the type II 3-dehydroquinase from Helicobacter pylori (PMID:12784220); Progress in type II dehydroquinase inhibitors: From concept to practice (PMID:17004270); Structure of type II dehydroquinase fromPseudomonas aeruginosa (PMID:25372814); doi:10.1080/08927022.2012.708416
